Class: G protein-coupled receptor

Ligands:
1. Endogenous: 25-hydroxycholesterol (agonist, selective; pEC50 6.9; human; PMID 21796211)
2. Endogenous: 27-hydroxycholesterol (agonist, selective; pEC50 5.5; human; PMID 21796211)
3. Endogenous: 7α,25-dihydroxycholesterol (agonist, full agonist, selective; pEC50 8.1-9.8; human; PMID 21796211, 21796212)
4. Endogenous: 7α,25-dihydroxycholesterol (agonist, full agonist; pIC50 7.2-9.6; human; PMID 21796211, 21796212)
5. Endogenous: 7α,27-dihydroxycholesterol (agonist, selective; pEC50 8.9; human; PMID 21796211)
6. Endogenous: 7α-hydroxycholesterol (agonist, selective; pEC50 7.1; human; PMID 21796211)
7. Endogenous: 7β, 25-dihydroxycholesterol (agonist, selective; pEC50 8.7; human; PMID 21796211)
8. Endogenous: 7β, 27-dihydroxycholesterol (agonist, selective; pEC50 7.3; human; PMID 21796211)
9. Endogenous: 7β-hydroxycholesterol (agonist, selective; pEC50 5.8; human; PMID 21796211)
10. GSK682753A (agonist, inverse agonist; pIC50 8.6; human; PMID 21673108)
11. GSK682753A (agonist, inverse agonist; pIC50 7.3; human; PMID 21673108)
12. NIBR51 (agonist; pEC50 5.7; human; PMID 24678947)
13. NIBR51 (agonist; pEC50 5.7; mouse; PMID 24678947)
14. NIBR189 (antagonist; pIC50 7.8; mouse; PMID 24678947)
15. NIBR189 (antagonist; pIC50 8.0; human; PMID 24678947)
16. compound 32 [PMID: 38047891] (antagonist; pIC50 8.1; human; PMID 38047891)

Target: GPR183
Family: Class A Orphans with emerging pharmacology
Genes: human GPR183; mouse Gpr183; rat Gpr183